Ortholog: transforming growth factor-beta-induced protein
KEGG ortholog K19519
Symbol: TGFBI, BIGH3

Diseases
* Reis-Bucklers corneal dystrophy (H00951)
* Thiel-Behnke dystrophies (H00952)
* Granular corneal dystrophies (H00955)
* Lattice corneal dystrophies (H00956)
* Epithelial basement membrane corneal dystrophy (H01221)

Functional classification
* KEGG Orthology (KO) > Brite Hierarchies > Protein families: signaling and cellular processes > Domain-containing proteins not elsewhere classified
* Domain-containing proteins not elsewhere classified > Other domain-containing proteins > Fasciclin domain-containing proteins

Genes in model organisms
* Homo sapiens (human): TGFBI
* Mus musculus (house mouse): Tgfbi
* Rattus norvegicus (rat): Tgfbi
* Danio rerio (zebrafish): tgfbi

Cross-references
* GO: 0005518

References
* Skonier J et al. cDNA cloning and sequence analysis of beta ig-h3, a novel gene induced in a human adenocarcinoma cell line after treatment with transforming growth factor-beta. DNA Cell Biol 11:511-22 (1992) PMID:1388724
* Lee BH et al. betaig-h3 triggers signaling pathways mediating adhesion and migration of vascular smooth muscle cells through alphavbeta5 integrin. Exp Mol Med 38:153-61 (2006) doi:10.1038/emm.2006.19
* Kim HJ and Kim IS. Transforming growth factor-beta-induced gene product, as a novel ligand of integrin alphaMbeta2, promotes monocytes adhesion, migration and chemotaxis. Int J Biochem Cell Biol 40:991-1004 (2008) doi:10.1016/j.biocel.2007.11.001
* Courtney DG et al. Protein Composition of TGFBI-R124C- and TGFBI-R555W- Associated Aggregates Suggests Multiple Mechanisms Leading to Lattice and Granular Corneal Dystrophy. Invest Ophthalmol Vis Sci 56:4653-61 (2015) doi:10.1167/iovs.15-16922
